A lipid-related gene of Arabidopsis thaliana (LIPID MAPS Proteome Database).

EC Number: 2.7.1.150
Summary: Encodes a protein that is predicted to act as a phosphatidylinositol-3P 5-kinase, but, because it lacks a FYVE domain, it is unlikely to be efficiently targeted to membranes containing the proposed phosphatidylinositol-3P substrate. Therefore, its molecular function remains unknown.
Catalytic Activity: ATP + 1-phosphatidyl-1D-myo-inositol 3- phosphate = ADP + 1-phosphatidyl-1D-myo-inositol 3,5-bisphosphate.
Cofactor: Name=Mg(2+); Xref=ChEBI:CHEBI:18420; Evidence={ECO:0000250}; Name=Mn(2+); Xref=ChEBI:CHEBI:29035; Evidence={ECO:0000250};
Function: The PI(3,5)P2 regulatory complex regulates both the synthesis and turnover of phosphatidylinositol 3,5-bisphosphate (PtdIns(3,5)P2). Catalyzes the phosphorylation of phosphatidylinositol 3-phosphate on the fifth hydroxyl of the myo- inositol ring, to form phosphatidylinositol 3,5-bisphosphate (By similarity). {ECO:0000250}.
Similarity: Contains 1 PIPK domain. {ECO:0000255 PROSITE- ProRule:PRU00781}.
Subunit: Component of the PI(3,5)P2 regulatory complex at least composed of ATG18, SAC/FIG4, FAB1 and VAC14. {ECO:0000250}.
KEGG pathways: Inositol phosphate metabolism; Phagosome
Reactome pathways: Synthesis of PIPs at the early endosome membrane; Synthesis of PIPs at the late endosome membrane
GO function: 1-phosphatidylinositol-3-phosphate 5-kinase activity (IDA); ATP binding (IEA)
GO process: cellular protein metabolic process (IEA); phosphatidylinositol phosphorylation (IDA); stomatal closure (IMP)
Domains: Chaperonin Cpn60/TCP-1; GroEL-like apical domain; Phosphatidylinositol-4-phosphate 5-kinase, C-terminal; Phosphatidylinositol-4-phosphate 5-kinase, N-terminal domain; Phosphatidylinositol-4-phosphate 5-kinase, core

Together, these records describe FAB1C, 1-phosphatidylinositol-4-phosphate 5-kinase (Arabidopsis thaliana).